ModelSEED model template for fungi. Each reaction is followed by the functional roles that bring it into a model.

ATP + L-Tyrosine + tRNA(Tyr) <=> PPi + AMP + H+ + L-Tyrosyl-tRNA(Tyr) (rxn06280; conditional)
ATP + L-Alanine + tRNA(Ala) <=> PPi + AMP + H+ + L-Alanyl-tRNA (rxn06300; conditional)
  requires: alanine---tRNA ligase (EC 6.1.1.7)
ATP + L-Arginine + tRNA(Arg) <=> PPi + AMP + H+ + L-Arginyl-tRNA (rxn06432; conditional)
ATP + L-Asparagine + tRNA(Asn) <=> PPi + AMP + H+ + Asn-tRNA(Asn) (rxn06434; conditional)
ATP + L-Cysteine + tRNA(Cys) <=> PPi + AMP + H+ + L-Cysteinyl-tRNA(Cys) (rxn06435; conditional)
ATP + L-Glutamine + tRNA(Gln) <=> PPi + AMP + H+ + Gln-tRNA(Gln) (rxn06437; conditional)
ATP + Glycine + tRNA(Gly) <=> PPi + AMP + H+ + Glycyl-tRNA(Gly) (rxn06438; conditional)
ATP + L-Histidine + tRNA(His) <=> PPi + AMP + H+ + L-Histidyl-tRNA(His) (rxn06439; conditional)
ATP + L-Isoleucine + tRNA(Ile) <=> PPi + AMP + H+ + L-Isoleucyl-tRNA(Ile) (rxn06440; conditional)
ATP + L-Leucine + tRNA(Leu) <=> PPi + AMP + H+ + L-Leucyl-tRNA (rxn06441; conditional)
  requires: leucine---tRNA ligase (EC 6.1.1.4)
ATP + L-Methionine + tRNA(Met) <=> PPi + AMP + H+ + L-Methionyl-tRNA (rxn06443; conditional)
ATP + L-Phenylalanine + tRNA(Phe) <=> PPi + AMP + H+ + L-Phenylalanyl-tRNA(Phe) (rxn06444; conditional)
ATP + L-Proline + tRNA(Pro) <=> PPi + AMP + 2 H+ + L-Prolyl-tRNA(Pro) (rxn06445; conditional)
ATP + L-Serine + tRNA(Ser) <=> PPi + AMP + 2 H+ + L-Seryl-tRNA(Ser) (rxn06446; conditional)
ATP + L-Threonine + tRNA(Thr) <=> PPi + AMP + 2 H+ + L-Threonyl-tRNA(Thr) (rxn06447; conditional)
ATP + L-Tryptophan + tRNA(Trp) <=> PPi + AMP + H+ + L-Tryptophanyl-tRNA(Trp) (rxn06448; conditional)
ATP + L-Valine + tRNA(Val) <=> PPi + AMP + H+ + L-Valyl-tRNA(Val) (rxn06449; conditional)
ATP + L-Aspartate + tRNA(Asp) <=> PPi + AMP + H+ + L-Aspartyl-tRNA(Asp) (rxn06936; conditional)

Name of this pathway: Aminoacyl-tRNA biosynthesis